Cell type: Cell cycle s phase, ears
Species: Zea mays
Database: GreenCells
Tissue: ears

Published markers (1):
- Zm00001d035619:  -; https://doi.org/10.1016/j.devcel.2020.12.015
